MNXR205616: reaction in the MetaNetX namespace

Reaction: PMF [side 1] + dopamine quinone [side 1] + H2O2 [side 1] + 2 H2O [side 2] = PMF [side 2] + 5,6-dihydroxyindole [side 1] + 2 H2O [side 1]
Not balanced or not checked. Transport between compartments.
Compounds:
- PMF (MNXM01; mnx:PMF), H, charge 1, SMILES [H+]
- dopamine quinone (MNXM5727; chebi:167191), C8H10NO2, charge 1, SMILES [NH3+]CCC1=CC(=O)C(=O)C=C1
- H2O2 (MNXM732620; chebi:16240), H2O2, charge 0, SMILES [H]OO[H]
- H2O (WATER; mnx:WATER), H2O, charge 0, SMILES [H]O[H]
- 5,6-dihydroxyindole (MNXM730705; chebi:27404), C8H7NO2, charge 0, SMILES OC1=C(O)C=C2NC=CC2=C1

The same reaction in each source database:
- VMH HMR_6813: 2 Water [cytosol] + h [cytosol] + h [endoplasmic reticulum] + dopaminochrome [cytosol] => Hydrogen peroxide [cytosol] + 2 Water [endoplasmic reticulum] + dopamine o-quinone [cytosol]
